Relations of Homo sapiens H2BC15 in Comparative Toxicogenomics Database, through Pathway Commons
This database curates links between chemicals and genes. Its gene-to-gene pairs are inferred by rule, often only because both genes are linked to the same chemical, so the cited papers may not show a direct effect.

H2BC15 has its expression controlled by ESR2 [PMID 20884965].
H2BC15 is affected by N(alpha)-methyl-L-tryptophan [PMID 31054353]; N-Nitrosopyrrolidine [PMID 32234424]; Resveratrol [PMID 23557933]; acrylamide [PMID 32763439]; aflatoxin B1 [PMID 27153756]; antimycin A [PMID 33512557]; aristolochic acid A [PMID 33212167]; benzo[a]pyrene diol epoxide I [PMID 17944540]; berberine [PMID 27311644]; bisphenol A [PMID 25181051, 29275510]; cisplatin [PMID 27392435]; copper(II) sulfate [PMID 19549813, 20599845]; decabromodiphenyl ether [PMID 24834073]; deguelin [PMID 33512557]; disodium selenite [PMID 18175754]; fenpyroximate [PMID 33512557]; genistein [PMID 20884965]; menadione [PMID 20044591]; paracetamol [PMID 26690555, 29067470]; paraquat [PMID 35182771]; perfluorooctanoic acid [PMID 26879310]; pyrimidifen [PMID 33512557]; silicon dioxide [PMID 23806026]; sunitinib [PMID 31533062]; tebufenpyrad [PMID 33512557].